Organism: Homo sapiens
Source: Ramilowski location, location

Members (5):
- ARSL, CLIP3, RASIP1, TOM1L1, ZFYVE1

Category: golgi stack